FLRT1: pathway-derived functional interactions
Reactome functional interaction network. Organism: Homo sapiens.

- FLRT1 is functionally linked, without direction, to [same complex, shared input] FGF1, FGF10, FGF17, FGF2, FGF20, FGF22, FGF23, FGF3, FGF4, FGF5, FGF6, FGF8, FGF9, FGFR1, KL.